isonitrosoacetone
Cavia porcellus, Comparative Toxicogenomics Database, MeSH C569115

Interactions in context:
- isonitrosoacetone inhibits the reaction [cyclohexyl methylphosphonofluoridate results in decreased activity of ACHE protein] (PMID 20230808)
- isonitrosoacetone inhibits the reaction [Sarin results in decreased activity of ACHE protein] (PMID 20230808)
- isonitrosoacetone inhibits the reaction [VX-agent results in decreased activity of ACHE protein] (PMID 20230808)
